Neural progenitor-specific SWI/SNF ATP-dependent chromatin remodeling complex, ARID1A-SMARCA2 variant
Organism: Mus musculus
Complex Portal accession: CPX-1252
Also called: neural progenitor-specific BAF ATP-dependent chromatin remodeling complex; neural progenitor-specific SWI/SNF ATP-dependent chromatin remodelling complex; neural progenitor-specific Brahma complex; neural progenitor-specific SWI/SNF complex; neural progenitor-specific SWItch/Sucrose Non-Fermentable complex; neural progenitor-specific BAF complex; neural progenitor-specific BRG1-associated factors complex; neural progenitor-specific BRM-associated factors complex; neural progenitor-specific mSWI/SNF complex; npBAF complex

An ATP-dependent chromatin remodeling complex which is recruited to tissue- and lineage-specific promoters and enhancers of target genes and then alters chromatin structure. The precise process is undefined but the complex appears to reduce the superhelicity of the promoter region DNA around nucleosomes and may produce short DNA loops that are detached from the the nucleosomes, enabling access to the promoter region for a range of transcription factors and the pre-initiation complex (PIC). The complex also plays a role in double-strand break and nucleotide excision repair mechanisms and in the decatenation of newly replicated sister chromatids, a requirement for proper chromosome segregation during mitosis. Also targeted to chromatin by phosphatidylinositol-4,5-bisphosphate which promotes the complex binding to actin filaments. The complex additionally interacts with a range of nuclear receptors and the vitamin D receptor (Vdr, P48281) via Smarcd subunits. The neural progenitor-specific SWI/SNF complex is critical for self-renewal, maintenance and pluripotency of neural progenitor stem cells by selectively activating or repressing its target genes. In this variant of the complex transcriptional repression is probably driven by the presence of the Arid1a subunit. During neural development a switch from a progenitor to a post-mitotic chromatin remodeling mechanism occurs as neurons exit the cell cycle and become committed to their adult state. This process requires a switch of two subunits: Actl6a is replaced by Actl6b (Q99MR0) and PHF10 replaced by Dpf1 (Q9QX66) or Dpf3 (P58269) in neuron-specific SWI/SNF complexes. The SWI/SNF complexes have been reported as consisting of 8 to 14 subunits. Although similar in function to the embryonic stem cell-specific SWI/SNF complex the composition of the neural progenitor-specific SWI/SNF complexes is more similar to the standard SWI/SNF complexes. It is likely that the two ATPases, Smarca2/Brm (this complex) and Smarca4/Brg1 (CPX-1253) do not co-occur in the same complex. Smarcd1 (Baf60a) and Smarcd3 (Baf60c) also may not co-occur. It is not clear yet if Dpf2/Baf45d (Q61103) is a member of the neural progenitor-specific SWI/SNF complex. Mutations in several subunits affect tissue and developmental processes such as nervous system and cardiac development and maintenance of pluripotency resulting in tumorigenesis or the development of intellectual disorders.

Properties: MW approximately 2 MDa. May contain 2 instances of each subunit as calculated total MW for all subunits is approximately 1 MDa. While the complex is recruited to chromatin by lineage-specific transcription factors it also binds directly to the DNA via several of its subunits, such as Arid1a, Smarcb1 and Smarce1. Smarce1 also has DNA binding-bending activity.

Gene Ontology: regulation of G1/S transition of mitotic cell cycle (GO:2000045); positive regulation of double-strand break repair (GO:2000781); regulation of nucleotide-excision repair (GO:2000819); npBAF complex (GO:0071564); chromatin remodeling (GO:0006338); double-stranded DNA binding (GO:0003690); ATPase activity (GO:0016887); chromatin (GO:0000785); regulation of mitotic metaphase/anaphase transition (GO:0030071); ATP binding (GO:0005524); DNA binding, bending (GO:0008301); phosphatidylinositol-4,5-bisphosphate binding (GO:0005546); positive regulation of cell differentiation (GO:0045597); regulation of transcription from RNA polymerase II promoter (GO:0006357); regulation of G0 to G1 transition (GO:0070316); ATPase-dependent chromatin remodeler activity (GO:0140658)

Components:
1. Arid1a (AT-rich interactive domain-containing protein 1A, UniProt A2BH40)
2. Smarce1 (SWI/SNF-related matrix-associated actin-dependent regulator of chromatin subfamily E member 1, UniProt O54941)
3. Actb (Actin, cytoplasmic 1, UniProt P60710)
4. Smarcc1 (SWI/SNF complex subunit SMARCC1, UniProt P97496)
5. Smarcd1 (SWI/SNF-related matrix-associated actin-dependent regulator of chromatin subfamily D member 1, UniProt Q61466)
6. Smarca2 (SWI/SNF-related matrix-associated actin-dependent regulator of chromatin subfamily A member 2, UniProt Q6DIC0)
7. Smarcd3 (SWI/SNF-related matrix-associated actin-dependent regulator of chromatin subfamily D member 3, UniProt Q6P9Z1)
8. Smarcc2 (SWI/SNF complex subunit SMARCC2, UniProt Q6PDG5)
9. Phf10 (PHD finger protein 10, UniProt Q9D8M7)
10. Smarcb1 (SWI/SNF-related matrix-associated actin-dependent regulator of chromatin subfamily B member 1, UniProt Q9Z0H3)
11. Actl6a (Actin-like protein 6A, UniProt Q9Z2N8)

EC: 3.6.4
Evidence: biological system reconstruction evidence based on inference from background scientific knowledge used in manual assertion (ECO:0005547)
References: PMID 11790558, PMID 18809673, PMID 23644491, PMID 11073988, PMID 9843504, PMID 28408647, PMID 10884406, PMID 9845365, PMID 12620226